probable sulfate uptake protein (PA0846); also called cysZ

Organism: Pseudomonas aeruginosa PAO1
Location: Cytoplasmic Membrane